LRR1: innate immunity interactions
Curated in InnateDB. Organism: Homo sapiens.

CUL3 interacts with LRR1 (physical association). anti tag coimmunoprecipitation, epithelial cell, embryonic kidney cell line, PMID 21145461; affinity chromatography technology, PMID 25011449
LRR1 physically interacts with CUL2 (physical interaction). anti tag coimmunoprecipitation, kidney cell line, PMID 15601820
LRR1 physically interacts with RBX1 (physical interaction). anti tag coimmunoprecipitation, kidney cell line, PMID 15601820
LRR1 physically interacts with TCEB1 (physical interaction). anti tag coimmunoprecipitation, kidney cell line, PMID 15601820
LRR1 physically interacts with TCEB2 (physical interaction). anti tag coimmunoprecipitation, kidney cell line, PMID 15601820
ZBTB38 interacts with LRR1 (physical association). anti bait coimmunoprecipitation, epithelial cell, embryonic kidney cell line, PMID 26186194